punicalagin
Homo sapiens, Comparative Toxicogenomics Database, MeSH C115642

Punicalagin results in increased expression of protein:
- BAX, CASP9 (PMID 33720461)
- CASP3, CASP8 (PMID 28709945)

Punicalagin results in decreased expression of protein:
- BCL2, IL6, JAK1 (PMID 33720461)

Punicalagin results in decreased activity of protein:
- ALKBH2 (PMID 31088072)

Punicalagin affects the localization of protein:
- STAT3 (PMID 33720461)

Effects on cell and tissue processes:
- punicalagin results in increased apoptotic process, in A549 Cells, Mitochondria (PMID 33720461)
- [punicalagin results in increased cellular response to DNA damage stimulus] which results in increased apoptotic process, in A549 Cells, Mitochondria (PMID 33720461)
- punicalagin results in increased cell death, in Prostate, Cell Line, Tumor (PMID 28709945)
- punicalagin results in decreased cell population proliferation, in Prostate, Cell Line, Tumor (PMID 28709945)
- punicalagin results in decreased cellular metabolic process, in A549 Cells (PMID 33720461)
- punicalagin results in decreased DNA dealkylation involved in DNA repair, in Cell-Free System (PMID 31088072)
- [punicalagin results in decreased DNA dealkylation involved in DNA repair] which results in increased abundance of 1-methyladenine, in Cell-Free System (PMID 31088072)
- [punicalagin results in decreased DNA dealkylation involved in DNA repair] which results in increased abundance of 3-methylcytosine, in Cell-Free System (PMID 31088072)
- punicalagin affects protein import into nucleus, in A549 Cells (PMID 33720461)
- [punicalagin affects protein import into nucleus] which results in decreased import of STAT3 protein, in A549 Cells (PMID 33720461)
- punicalagin affects reactive oxygen species metabolic process, in A549 Cells (PMID 33720461)
- [punicalagin affects reactive oxygen species metabolic process] which results in increased abundance of Reactive Oxygen Species, in A549 Cells (PMID 33720461)
- punicalagin affects regulation of mitochondrial membrane potential, in A549 Cells, Mitochondria (PMID 33720461)
